Reaction catalysed:
- Hydrolysis of terminal, non-reducing alpha-D-xylose residues with release of alpha-D-xylose
Pathways recorded on its proteins:
- Glucan metabolism; xyloglucan degradation (1)

Swiss-Prot proteins (8 in 7 organisms):
- Arabidopsis thaliana (Mouse-ear cress): XYL1 (Q9S7Y7), XYL2 (F4J6T7)
- Aspergillus nidulans (strain FGSC A4 / ATCC 38163 / CBS 112.46 / NRRL 194 / M139) (Emericella nidulans): agdD (Q5AW25)
- Aspergillus niger (strain ATCC MYA-4892 / CBS 513.88 / FGSC A1513): axlA (A2QTU5)
- Bacteroides ovatus (strain ATCC 8483 / DSM 1896 / JCM 5824 / BCRC 10623 / CCUG 4943 / NCTC 11153): BACOVA_02646 (A7LXT0)
- Escherichia coli (strain K12): yicI (P31434)
- Lactiplantibacillus pentosus (Lactobacillus pentosus): xylQ (P96793)
- Saccharolobus solfataricus (strain ATCC 35092 / DSM 1617 / JCM 11322 / P2) (Sulfolobus solfataricus): xylS (Q9P999)

This is EC 3.2.1.177, alpha-D-xyloside xylohydrolase.
Other names: alpha-xylosidase
Class: Hydrolases (EC 3.-.-.-) > Glycosylases (EC 3.2.-.-) > Glycosidases, i.e. enzymes hydrolyzing O- and S-glycosyl compounds (EC 3.2.1.-)
Comments:
- The enzyme catalyzes hydrolysis of a terminal, unsubstituted xyloside at the extreme reducing end of a xylogluco-oligosaccharide.
- Representative alpha-xylosidases from glycoside hydrolase family 31 utilize a two-step (double-displacement) mechanism involving a covalent glycosyl-enzyme intermediate, and retain the anomeric configuration of the product.
